One subsystem of Koduru2022 - Lactobacillus casei subsp. casei ATCC 393 (BioModels MODEL2210190001), a genome-scale metabolic model of Lacticaseibacillus casei: 23 reactions and 15 genes.

- N-Formyl-L-methionine + H2O -> Formate + L-Methionine in the cytoplasm. formylmethionine deformylase (EC 3.5.1.31), encoded by COBRAProtein225 [LBCZ_RS06070].
- ATP + H2O + L-Methionine -> S-Adenosyl-L-methionine + Phosphate + Diphosphate in the cytoplasm. methionine adenosyltransferase (EC 2.5.1.6), encoded by COBRAProtein395 [LBCZ_RS04015].
- S-Adenosyl-L-methionine + L-Homocysteine -> S-Adenosyl-L-homocysteine + H+ + L-Methionine in the cytoplasm. homocysteine S-methyltransferase (EC 2.1.1.10), encoded by COBRAProtein338 [LBCZ_RS00425].
- S-Adenosyl-L-homocysteine + H2O -> Adenine + S-Ribosyl-L-homocysteine in the cytoplasm. adenosylhomocysteine nucleosidase (EC 3.2.2.9), encoded by COBRAProtein84 [LBCZ_RS06000].
- S-Ribosyl-L-homocysteine -> 4,5-dihydroxy-2,3-pentanedione + L-Homocysteine in the cytoplasm. S-(5-deoxy-D-ribos-5-yl)-L-homocysteine homocysteine-lyase [(4S)-4,5-dihydroxypentan-2,3-dione-forming] (EC 4.4.1.21), encoded by COBRAProtein200 [LBCZ_RS02795].
- O-Acetyl-L-homoserine + Hydrogen sulfide <-> Acetate + H+ + L-Homocysteine in the cytoplasm. O-Acetyl-L-homoserine acetate-lyase (adding methanethiol) (EC 4.2.99.10), encoded by COBRAProtein162 [LBCZ_RS14195].
- O-Acetyl-L-serine + H+ + Reduced thioredoxin + Thiosulfate <-> Acetate + L-Cysteine + Sulfite + Oxidized thioredoxin in the cytoplasm. O3-acetyl-L-serine:thiosulfate 2-amino-2-carboxyethyltransferase (reducing, L-cysteine-forming) O3-acetyl-L-serine acetate-lyase (thiosulfate-reducing, L-cysteine-forming) (EC 2.5.1.49), encoded by COBRAProtein162 [LBCZ_RS14195].
- 2-Oxoglutarate + L-Cysteine + H+ <-> L-Glutamate + Mercaptopyruvate in the cytoplasm. aspartate transaminase (EC 2.6.1.3), encoded by COBRAProtein114 [LBCZ_RS06920].
- O-Acetyl-L-homoserine + L-Cysteine -> Acetate + L-Cystathionine + H+ in the cytoplasm. O-acetylhomoserine lysase (L-cysteine) (EC 4.2.99.9), encoded by COBRAProtein162 [LBCZ_RS14195].
- L-Cystathionine + H2O -> 2-Oxobutanoate + L-Cysteine + Ammonium in the cytoplasm. cystathionine g-lyase (EC 4.4.1.1), encoded by COBRAProtein162 [LBCZ_RS14195] or COBRAProtein161 [LBCZ_RS04085].
- L-Cysteine + H2O -> Hydrogen sulfide + Ammonium + Pyruvate in the cytoplasm. Tryptophanase L cysteine (EC 4.4.1.1), encoded by COBRAProtein162 [LBCZ_RS14195].
- O-Acetyl-L-serine + Hydrogen sulfide -> Acetate + L-Cysteine + H+ in the cytoplasm. cysteine synthase (EC 2.5.1.47), encoded by COBRAProtein160 [LBCZ_RS14200].
- L-Cystathionine + H2O -> L-Homocysteine + Ammonium + Pyruvate in the cytoplasm. cystathionine b-lyase (EC 4.4.1.8), encoded by COBRAProtein162 [LBCZ_RS14195] or COBRAProtein163 [LBCZ_RS01990].
- 5-Methyltetrahydrofolate + L-Homocysteine -> H+ + L-Methionine + 5,6,7,8-Tetrahydrofolate in the cytoplasm. methionine synthase (EC 2.1.1.13), encoded by COBRAProtein396 [LBCZ_RS02075].
- H2O + L-Methionine -> 2-Oxobutanoate + Methanethiol + Ammonium in the cytoplasm. methionine g lyase (EC 4.4.1.11), encoded by COBRAProtein162 [LBCZ_RS14195].
- 5mthglu3 + L-Homocysteine <-> L-Methionine + thglu3 in the cytoplasm. 5 methyltetrahydropteroyltriglutamate homocysteine S methyltransferase (EC 2.1.1.14), encoded by COBRAProtein410 [LBCZ_RS02080].
- L-Methionine Sulfoxide + Reduced thioredoxin <-> H2O + L-Methionine + Oxidized thioredoxin in the cytoplasm. peptide-methionine (S)-S-oxide reductase (EC 1.8.4.11), encoded by COBRAProtein620 [LBCZ_RS06500].
- L-Homocysteine + L-Serine <-> L-Cystathionine + H2O in the cytoplasm. cystathionine beta-synthase (EC 4.2.1.22), encoded by COBRAProtein160 [LBCZ_RS14200].
- Acetyl-CoA + L-Homoserine <-> O-Acetyl-L-homoserine + CoA in the cytoplasm. homoserine O-succinyltransferase (EC 2.3.1.31), encoded by COBRAProtein350 [LBCZ_RS01675].
- O-Acetyl-L-homoserine + H+ + Reduced thioredoxin + Thiosulfate -> Acetate + L-Homocysteine + Sulfite + Oxidized thioredoxin in the cytoplasm. O-acetyl-L-homoserine acetate-lyase (L-homocysteine forming) (EC 2.5.1.48), encoded by COBRAProtein162 [LBCZ_RS14195].
- 5-Methylthioadenosine + H2O -> 5-Methylthio-D-ribose + Adenine in the cytoplasm. methylthioadenosine nucleosidase (EC 3.2.2.16), encoded by COBRAProtein84 [LBCZ_RS06000].
- Acetyl-CoA + L-Serine <-> O-Acetyl-L-serine + CoA in the cytoplasm. serine O-acetyltransferase (EC 2.3.1.30), encoded by COBRAProtein523 [LBCZ_RS14190].
- L-Homoserine + Succinyl-CoA -> CoA + O-Succinyl-L-homoserine in the cytoplasm. homoserine O-succinyltransferase (EC 2.3.1.46), encoded by COBRAProtein350 [LBCZ_RS01675].

Subsystem: Cysteine and methionine metabolism